Terf1 (MGI:MGI:109634)
GO-CAM causal activity model. Organism: Mus musculus.

Annotated activities:
- Terf1 acts causally upstream of or within meiotic telomere clustering [mutant phenotype: PMID 17010969]
- Terf1 acts causally upstream of or within leptotene [mutant phenotype: PMID 17010969]
- Terf1 has protein binding; input Tinf2 [physical interaction: PMID 12676566]
Other statements:
- Terf1 (located in chromosome, telomeric region (part of fibroblast)) [direct assay: PMID 15968270]
- Terf1 (located in chromosome, telomeric region) [direct assay: PMID 24589552]
- Terf1 (located in chromosome, telomeric region) [direct assay: PMID 30718482]
- Terf1 (located in nucleus) [direct assay: PMID 17982445]